Possible Homo sapiens genes, matched automatically to the figure's text: ECM2, MBP, COL11A1, ACTA2, CACNB2, FOXJ1, KIF5C, TSPAN7, ITGA11, IRF6, PLAT, HGF, KALRN, NR4A2, PLG, PCK1, HHIP, STC1, SPOCK3, SFRP1, GAP43

Caption: Subnetwork for the common genes submitted to Enrichr-KG with the selected gene set libraries: GO-biologic process, and KEGG pathways. (A) 10 common genes that are upregulated by Dex and downregulated by Co-DR/S-DR, (B) 19 common genes that are downregulated by Dex and upregulated by Co-DR/S-DR. The interactions (edges) in the network represent gene overlapping between terms/pathways (nodes), and nodes are sized based on the number of genes in them
Paper: Co-delivery of ripasudil and dexamethasone in trabecular meshwork cells for potential prevention of GC-induced ocular hypertension. Tilahun Ayane Debele, et al. Exp Cell Res. 2025 Oct 01;452(2). PMC12665209, F5
Pathway figure: Subnetwork for the common genes submitted to Enrichr-KG with the selected gene set libraries: GO-biologic process, and KEGG pathways
